UBN2 (ubinuclein 2)
Signalling relations curated in SPIKE. Organism: Homo sapiens.

Upstream: ATM regulates (effect not stated) UBN2 by phosphorylation [Matsuoka 2007, PMID 17525332]